A compound

Properties:
- Formula: C8H15NO4
- Exact mass: 189.1001
- Mol weight: 189.21

Classification:
- Phytochemical compounds > Alkaloids > Alkaloids derived from ornithine > Pyrrolizidine alkaloids

This compound is Australine.
KEGG compound C10132

Cross-references:
- CAS: 118396-02-4
- PubChem: 12318
- KNApSAcK: C00002023
- NIKKAJI: J511.965K
